Drug: Etanercept (USAN/INN)
KEGG drug D00742
Also called: Etanercept (genetical recombination) (JAN); Etanercept (genetical recombination) [Etanercept biosimilar 1] (JAN); Etanercept (genetical recombination) [Etanercept biosimilar 2] (JAN); Enbrel (TN)

Properties
Type: Peptide
Sequence: LPAQVAFTPY APEPGSTCRL REYYDQTAQM CCSKCSPGQH AKVFCTKTSD TVCDSCEDST YTQLWNWVPE CLSCGSRCSS DQVETQACTR EQNRICTCRP GWYCALSKQE GCRLCAPLRK CRPGFGVARP GTETSDVVCK PCAPGTFSNT TSSTDICRPH QICNVVAIPG NASMDAVCTS TSPTRSMAPG AVHLPQPVST RSQHTQPTPE PSTAPSTSFL LPMGPSPPAE GSTGDEPKSC DKTHTCPPCP APELLGGPSV FLFPPKPKDT LMISRTPEVT CVVVDVSHED PEVKFNWYVD GVEVHNAKTK PREEQYNSTY RVVSVLTVLH QDWLNGKEYK CKVSNKALPA PIEKTISKAK GQPREPQVYT LPPSREEMTK NQVSLTCLVK GFYPSDIAVE WESNGQPENN YKTTPPVLDS DGSFFLYSKL TVDKSRWQQG NVFSCSVMHE ALHNHYTQKS LSLSPGK

Efficacy
Antirheumatic, TNF receptor antagonist

Diseases
Rheumatoid arthritis
Polyarticular juvenile idiopathic arthritis
Psoriatic arthritis
Ankylosing spondylitis
Plaque psoriasis

Targets
TNF (TNFA, TNFSF2)
LTA (TNFB, TNFSF1)

Pathways of the targets
MAPK signaling pathway (hsa04010)
Cytokine-cytokine receptor interaction (hsa04060)
NF-kappa B signaling pathway (hsa04064)
Apoptosis (hsa04210)
TGF-beta signaling pathway (hsa04350)
Osteoclast differentiation (hsa04380)
Antigen processing and presentation (hsa04612)
Adipocytokine signaling pathway (hsa04920)
Rheumatoid arthritis (hsa05323)

Class
Anti-inflammatory
DG01985  Disease modifying anti-rheumatic drug (DMARD)
DG01936  TNF inhibitor

Classification
Anatomical Therapeutic Chemical (ATC) classification > L ANTINEOPLASTIC AND IMMUNOMODULATING AGENTS > L04 IMMUNOSUPPRESSANTS > L04A IMMUNOSUPPRESSANTS > L04AB Tumor necrosis factor alpha (TNF-alpha) inhibitors > L04AB01 Etanercept
USP drug classification > Immunological Agents > Immunosuppressants > Tumor Necrosis Factor (TNF) Blockers > Etanercept
Therapeutic category of drugs in Japan > 3  Agents affecting metabolism > 39  Other agents affecting metabolism > 399  Miscellaneous > 3999  Others
Drug groups > Anti-inflammatory > DG01985  Disease modifying anti-rheumatic drug (DMARD) > DG01936  TNF inhibitor
Target-based classification of drugs > Signaling molecules and receptors > Cytokines > Tumor necrosis factors > TNF (TNFA, TNFSF2)
Target-based classification of drugs > Signaling molecules and receptors > Cytokines > Tumor necrosis factors > LTA (TNFB, TNFSF1)
New drug approvals in Europe [br08329.html] > European public assessment reports (EPAR) authorised medicine
New drug approvals in Japan [br08318.html] > Drugs with new active ingredients

Comment
recombinant fusion protein
To decrease signs and symptoms of rheumatoid arthritis
Same as: C07897
Therapeutic category: 3999
ATC code: L04AB01
Product: D00742<JP/US>

Cross-references
CAS: 185243-69-0
PubChem: 7847807
ChEBI: 4875
J-GLOBAL: J2.104.917D
